Relations of Homo sapiens KATNAL2 in Comparative Toxicogenomics Database, through Pathway Commons
Pathway Commons computed the links between genes from records about chemicals. Many just mean that two genes share a chemical or a treatment in the cited papers.

KATNAL2 has its expression controlled by NOG [PMID 27188386]; PPARA [PMID 19710929].
KATNAL2 is affected by 3-methylcholanthrene [PMID 20348232]; acrylamide [PMID 32763439]; aflatoxin B1 [PMID 27153756, 31555880]; aristolochic acid A [PMID 33212167]; benzo[a]pyrene [PMID 27901495, 31555880]; butanal [PMID 26079696]; dorsomorphin [PMID 27188386]; entinostat [PMID 27188386]; ivermectin [PMID 32959892]; methapyrilene [PMID 31555880]; methylmercury chloride [PMID 28001369]; mono(2-ethylhexyl) phthalate [PMID 36695872]; phenylmercury acetate [PMID 27188386]; pirinixic acid [PMID 19710929]; valproic acid [PMID 25979313, 29154799]; vorinostat [PMID 27188386].
KATNAL2 is in a complex with AHR.